MNXR189690: Ketohexokinase

Reaction: beta-D-fructose 1-phosphate (MNXM1104787) + H(+) (MNXM1) + ADP (MNXM40333) = beta-D-fructose (MNXM1364098) + ATP (MNXM3)
Mass and charge balanced.
Compounds:
- beta-D-fructose 1-phosphate (MNXM1104787; chebi:138881), C6H11O9P, charge -2, SMILES O=P([O-])([O-])OC[C@@]1(O)O[C@H](CO)[C@@H](O)[C@@H]1O
- H(+) (MNXM1; mnx:PROTON), H, charge 1, SMILES [H+]
- ADP (MNXM40333; chebi:456216), C10H12N5O10P2, charge -3, SMILES NC1=NC=NC2=C1N=CN2[C@@H]1O[C@H](COP(=O)([O-])OP(=O)([O-])[O-])[C@@H](O)[C@H]1O
- beta-D-fructose (MNXM1364098; chebi:28645), C6H12O6, charge 0, SMILES OC[C@H]1O[C@](O)(CO)[C@@H](O)[C@@H]1O
- ATP (MNXM3; chebi:30616), C10H12N5O13P3, charge -4, SMILES NC1=NC=NC2=C1N=CN2[C@@H]1O[C@H](COP(=O)([O-])OP(=O)([O-])OP(=O)([O-])[O-])[C@@H](O)[C@H]1O
EC numbers: 2.7.1.3 (ketohexokinase)

The same reaction in each source database:
- BiGG KHK (Ketohexokinase): ADP C10H12N5O10P2 + D-Fructose 1-phosphate + H+ = ATP C10H12N5O13P3 + D-Fructose
- MetaCyc KETOHEXOKINASE-RXN: beta-D-fructofuranose + ATP => H+ + beta-D-fructofuranose 1-phosphate + ADP
- Rhea 18145: beta-D-fructose + ATP = beta-D-fructose 1-phosphate + ADP + H(+)
- ModelSEED rxn19991 (ATP:D-fructose 1-phosphotransferase; KETOHEXOKINASE-RXN.c; ketohexokinase; ketohexokinase (phosphorylating)): ATP + beta-D-Fructose = ADP + H+ + D-fructose-1-phosphate
- ModelSEED rxn34759 (ATP:D-fructose 1-phosphotransferase; R_AF1PT; ketohexokinase; ketohexokinase (phosphorylating)): ATP + beta-D-Fructose = ADP + H+ + D-fructose-1-phosphate
